MNXR151378: reaction in the MetaNetX namespace

Reaction: GDP-alpha-D-mannose (MNXM1104188) + L-galactose 1-phosphate (MNXM1108457) = alpha-D-mannose 1-phosphate (MNXM1106057) + 2 H(+) (MNXM1) + GDP-beta-L-galactose (MNXM728364)
Mass and charge balanced.
Compounds:
- GDP-alpha-D-mannose (MNXM1104188; chebi:57527), C16H23N5O16P2, charge -2, SMILES NC1=NC2=C(N=CN2[C@@H]2O[C@H](COP(=O)([O-])OP(=O)([O-])O[C@H]3O[C@H](CO)[C@@H](O)[C@H](O)[C@@H]3O)[C@@H](O)[C@H]2O)C(=O)N1
- L-galactose 1-phosphate (MNXM1108457; chebi:53025), C6H13O9P, charge 0, SMILES O=P(O)(O)OC1O[C@@H](CO)[C@@H](O)[C@@H](O)[C@@H]1O
- alpha-D-mannose 1-phosphate (MNXM1106057; chebi:58409), C6H11O9P, charge -2, SMILES O=P([O-])([O-])O[C@H]1O[C@H](CO)[C@@H](O)[C@H](O)[C@@H]1O
- H(+) (MNXM1; mnx:PROTON), H, charge 1, SMILES [H+]
- GDP-beta-L-galactose (MNXM728364; chebi:61454), C16H23N5O16P2, charge -2, SMILES NC1=NC2=C(N=CN2[C@@H]2O[C@H](COP(=O)([O-])OP(=O)([O-])O[C@H]3O[C@@H](CO)[C@@H](O)[C@@H](O)[C@@H]3O)[C@@H](O)[C@H]2O)C(=O)N1
EC numbers: 2.7.7

The same reaction in each source database:
- SABIO-RK 13588: D-Mannose 1-phosphate + GDP-L-galactose = GDP-D-mannose + L-Galactose 1-phosphate
